Organism: Homo sapiens
Source: CORUM
Cell line: skin fibroblast cell lines
Purification: two hybrid; coimmunoprecipitation
Reference: PMID 10562279

Subunits (2):
- PEX12 (peroxisomal biogenesis factor 12): Peroxisome assembly protein 12
- PEX5 (peroxisomal biogenesis factor 5): Peroxisomal targeting signal 1 receptor

Complex: PEX5-PEX12 complex
Peroxisomal matrix protein import requires PEX12, an integral peroxisomal membrane protein with a zinc ring domain at its carboxy terminus. It was observed that the zinc-binding domain of PEX12 binds both PEX5, the PTS1 receptor, and PEX10, another integral peroxisomal membrane protein required for peroxisomal matrix protein import.
Functions: protein import into peroxisome matrix; RING-like zinc finger domain binding
Disease: Mutations in human PEX12 result in Zellweger syndrome, a lethal neurological disorder, and implicate the zinc ring domain in PEX12 function. A missense mutation in the PEX12 zinc-binding domain, S320F, reduces the binding of PEX12 to PEX5 and PEX10. Overexpression of either PEX5 or PEX10 can suppress this PEX12 mutation.
